WDR44 (Homo sapiens): relations recorded in Comparative Toxicogenomics Database
This database curates links between chemicals and genes. Its gene-to-gene pairs are inferred by rule, often only because both genes are linked to the same chemical, so the cited papers may not show a direct effect.

WDR44 has its state changed by AQP7 [PMID 11972053, 32406909]; AQP9 [PMID 11972053, 19341753, 32406909]; AS3MT [PMID 28537708, 32406909]; CTSL [PMID 23968587, 32406909]; CXCL8 [PMID 25435355, 28238931]; GSTO1 [PMID 16930657, 32406909]; HSPA1A [PMID 25435355, 31730894]; PNP [PMID 12928150, 19248796, 32406909]; SLCO1B1 [PMID 16479312, 32406909].
WDR44 is affected by (-)-demecolcine [PMID 23649840]; (-)-epigallocatechin 3-gallate [PMID 22079256]; CGP 52608 [PMID 28238834]; FR900359 [PMID 37730182]; N(alpha)-methyl-L-tryptophan [PMID 31054353]; acrolein [PMID 32699268]; aflatoxin B1 [PMID 30157460]; all-trans-retinoic acid [PMID 33167477]; alpha-pinene [PMID 32699268]; aristolochic acid A [PMID 33212167]; arsenite(3-) [PMID 32406909]; atrazine [PMID 22378314]; benzo[a]pyrene [PMID 25435355, 27901495, 30157460]; bisphenol A [PMID 33376534]; bortezomib [PMID 20977926]; caffeine [PMID 35688186]; copper(II) sulfate [PMID 19549813]; coumarin [PMID 35688186]; crocidolite asbestos [PMID 29523930]; ivermectin [PMID 32959892]; ozone [PMID 32699268]; potassium chromate [PMID 22079256]; quercetin [PMID 21632981, 35688186]; ribonucleotide; sulforaphane [PMID 31838189].
WDR44 is affected by urethane [PMID 28818685]; volatile organic compound [PMID 32699268].
WDR44 is in a complex with G3BP1; RORA.